Ebf1 (MGI:MGI:95275)
GO-CAM causal activity model. Organism: Mus musculus.

Annotated activities:
- Ebf1 has DNA binding [direct assay: PMID 14594818]
- Ebf1 has DNA-binding transcription factor activity [direct assay: PMID 14594818]
- Ebf1 has RNA polymerase II cis-regulatory region sequence-specific DNA binding [direct assay: PMID 22194471]
- Ebf1 acts causally upstream of or within regulation of DNA-templated transcription [direct assay: PMID 14594818]
- Ebf1 acts causally upstream of or within positive regulation of DNA-templated transcription [direct assay: PMID 12139918]
- Ebf1 has protein binding; input Ebf4 [physical interaction: PMID 12139918]
Other statements:
- Ebf1 (located in nucleus) [direct assay: PMID 22194471]